Taffi2014 - Extension of metabolic reconstruction of Pseudomonas putida KT2440 with aerobic pathway of PCBs degradation (BioModels MODEL1407250000): Peptidoglycan Biosynthesis
Organism: Pseudomonas putida
7 reactions and 7 genes.

reaction | equation | compartment | EC | gene rule | PMID
D-alanine-D-alanine ligase (reversible) | 2 D-Alanine + ATP <-> ADP + D-Alanyl-D-alanine + H+ + Phosphate | cytoplasm | 6.3.2.4 | (PP_4346) or (PP_1339) | 12534463
UDP-N-acetylmuramoyl-L-alanyl-D-glutamyl-meso-2,6-diaminopimeloyl-D-alanyl-D-alanine synthetase | D-Alanyl-D-alanine + ATP + UDP-N-acetylmuramoyl-L-alanyl-D-gamma-glutamyl-meso-2,6-diaminopimelate -> ADP + H+ + Phosphate + UDP-N-acetylmuramoyl-L-alanyl-D-glutamyl-meso-2,6-diaminopimeloyl-D-alanyl-D-alanine | cytoplasm | 6.3.2.15 | PP_1333 | 11281713
phospho-N-acetylmuramoyl-pentapeptide-transferase (meso-2,6-diaminopimelate) | Undecaprenyl phosphate + UDP-N-acetylmuramoyl-L-alanyl-D-glutamyl-meso-2,6-diaminopimeloyl-D-alanyl-D-alanine -> Undecaprenyl-diphospho-N-acetylmuramoyl-L-alanyl-D-glutamyl-meso-2,6-diaminopimeloyl-D-alanyl-D-alanine + UMP | cytoplasm | 2.7.8.13 | PP_1334 | 17723308
UDP-N-acetylglucosamine-N-acetylmuramyl-(pentapeptide)pyrophosphoryl-undecaprenol N-acetylglucosamine transferase | UDP-N-acetyl-D-glucosamine + Undecaprenyl-diphospho-N-acetylmuramoyl-L-alanyl-D-glutamyl-meso-2,6-diaminopimeloyl-D-alanyl-D-alanine -> H+ + Undecaprenyl-diphospho-N-acetylmuramoyl-(N-acetylglucosamine)-L-ala-D-glu-meso-2,6-diaminopimeloyl-D-ala-D-ala + UDP | cytoplasm | 2.4.1.227 | PP_1337 | 17723308
Peptidoglycan subunit synthesis P.putida KT2440 | Undecaprenyl-diphospho-N-acetylmuramoyl-(N-acetylglucosamine)-L-ala-D-glu-meso-2,6-diaminopimeloyl-D-ala-D-ala -> H+ + Peptidoglycan subunit of P.putida KT2440 + Undecaprenyl diphosphate | cytoplasm | - | - | 17723308
undecaprenyl-diphosphatase | H2O + Undecaprenyl diphosphate -> H+ + Phosphate + Undecaprenyl phosphate | cytoplasm | 3.6.1.27 | PP_2862 | 17723308
UDP-N-acetylmuramoyl-L-alanyl-D-glutamyl-meso-2,6-diaminopimelate synthetase | meso-2,6-Diaminoheptanedioate + ATP + UDP-N-acetylmuramoyl-L-alanyl-D-glutamate -> ADP + H+ + Phosphate + UDP-N-acetylmuramoyl-L-alanyl-D-gamma-glutamyl-meso-2,6-diaminopimelate | cytoplasm | 6.3.2.13 | PP_1332 | 11281713